Pathway: glycerophospholipid metabolism
Organism: Nitrosopumilus maritimus (strain SCM1)

Class: Membrane lipid metabolism

Member: Geranylgeranylglyceryl phosphate synthase, gene Nmar_1795, UniProt A9A3Z1, EC 2.5.1.41
  sn-glycerol 1-phosphate + (2E,6E,10E)-geranylgeranyl diphosphate = sn-3-O-(geranylgeranyl)glycerol 1-phosphate + diphosphate [RHEA:23404]
  Cofactors: Mg(2+)
  Location: Cytoplasm
  Function: Prenyltransferase that catalyzes the transfer of the geranylgeranyl moiety of geranylgeranyl diphosphate (GGPP) to the C3 hydroxyl of sn-glycerol-1-phosphate (G1P). This reaction is the first ether-bond-formation step in the biosynthesis of archaeal membrane lipids.
  Evidence for the pathway: by sequence model
Member: Glycerol-1-phosphate dehydrogenase [NAD(P)+], gene egsA (Nmar_1729), UniProt A9A2U8, EC 1.1.1.261
  sn-glycerol 1-phosphate + NAD(+) = dihydroxyacetone phosphate + NADH + H(+) [RHEA:21412]
  sn-glycerol 1-phosphate + NADP(+) = dihydroxyacetone phosphate + NADPH + H(+) [RHEA:21416]
  Cofactors: Zn(2+)
  Location: Cytoplasm
  Function: Catalyzes the NAD(P)H-dependent reduction of dihydroxyacetonephosphate (DHAP or glycerone phosphate) to glycerol 1-phosphate (G1P). The G1P thus generated is used as the glycerophosphate backbone of phospholipids in the cellular membranes of Archaea.
  Evidence for the pathway: by sequence model
